Pathway figure: Hypothetical BHET/PET degradation pathway in strain WED208, illustrating the predicted enzyme candidates (BHETase, TphK, and TphB)
Paper: Functional and genomic insights into BHET-degrading Stenotrophomonas sp. isolated from the marine plastisphere. Ye Zhuo, et al. Front Microbiol. 2025;16(NA). PMC12588907, F6

Caption: Hypothetical BHET/PET degradation pathway in strain WED208, illustrating the predicted enzyme candidates (BHETase, TphK, and TphB). PET and TPA are included to indicate the potential roles of these candidate genes, although no experimental PET or TPA degradation was observed
